Pathway figure: Involvement of the significantly dysregulated microRNAs in renal cancer signaling pathways
Paper: The Ambivalent Role of miRNAs in Carcinogenesis: Involvement in Renal Cell Carcinoma and Their Clinical Applications. Federica Spadaccino, et al. Pharmaceuticals (Basel). 2021 Apr;14(4):322. PMC8065760, F3
Text mining of the figure suggests these Homo sapiens genes: MIR224, VHL, MTOR, EGFR, EGF, MIR200B

Caption: Involvement of the significantly dysregulated microRNAs in renal cancer signaling pathways. Red arrows show the contribution of miRNAs to the development of RCC. As illustrated, miR-17-5p, miR-224 and miR-210 contribute to tumor growth by targeting the pathway of HIF-1α (Hypoxia inducible factor alpha), and its target, in normoxia and hypoxia conditions. Conversely, miR-155 impairs HIF-1α expression. The downregulation of tumor suppressor miR-126, miR-378, miR-100 and the upregulation of oncogenic miR-200b promote angiogenesis. Tumor growth, proliferation and metastasis depend on dysregulated miR-122, miR-153-5p and miR-205-5p which impact PI3k/Akt/mTOR (PI3K, phosphatidylinositol-3-kinase; AKT, protein kinase B; mTOR, mammalian target of rapamycin) signaling pathway and on the downregulation of miRNAs panel that promote epithelial to mesenchymal transition of renal cancer cells.
